Category: Inhibitors of apoptosis (IAP) protein family
Organism: Homo sapiens
Source: scConnect, family

Members (8):
1. BIRC2, BIRC3, BIRC5, BIRC6, BIRC7, BIRC8, NAIP, XIAP